Relations of Homo sapiens TMEM184C in Comparative Toxicogenomics Database, through Pathway Commons

TMEM184C is affected by FR900359 [PMID 37730182]; N,N,N',N'-tetrakis(2-pyridylmethyl)ethylenediamine [PMID 12756304]; aflatoxin B1 [PMID 27153756]; aristolochic acid A [PMID 33212167]; disodium selenite [PMID 18175754]; formaldehyde [PMID 23649840]; hydrogen peroxide [PMID 18951874]; lead(0) [PMID 37386098]; nickel atom [PMID 23195993]; sodium arsenite [PMID 34032870]; temozolomide [PMID 31758290]; urethane [PMID 28818685]; zinc sulfate [PMID 12756304].